3,3'-difluorobenzaldazine
Mus musculus, Comparative Toxicogenomics Database, MeSH C481447

Effects on cell and tissue processes:
- 3,3'-difluorobenzaldazine results in increased positive regulation of retinoic acid receptor signaling pathway, in Embryo, Mammalian, Fibroblasts, Cell Line (PMID 26820057)
